Automatic matches of the figure's words to Homo sapiens gene names (unchecked): GAPDH, FBP1, ENO1, MAP4K3, PRKG1, ENO2, SDHD, ENO4, UBR5, ENO3

Caption: Metabolite-mediated glycolytic derepression under steady-state treatment with H2O2. (A) In S. aureus, ROS inactivation of GAPDH leads to a metabolic reconfiguration from glycolysis to the pentose phosphate pathway, thus increasing the intracellular levels of FBP. Subsequently, elevated levels of FBP interact with the glycolytic repressor GapR, which leads to its dissociation from its own promoter. Finally, the glycolytic genes are derepressed. (B) In P. aeruginosa, the induced glycolysis increased the intracellular levels of KDPG, which binds to the glycolytic repressor HexR. KDPG-mediated release of HexR from the promoters of gapA and zwf results in the derepression of the glycolytic genes.
Paper: Steady-State Hydrogen Peroxide Induces Glycolysis in Staphylococcus aureus and Pseudomonas aeruginosa. Xin Deng, et al. J Bacteriol. 2014 Jul;196(14):2499-2513. PMC4097596, F7
Pathway figure: Metabolite-mediated glycolytic derepression under steady-state treatment with H2O2
